HNF1A (HNF1 homeobox A)
Signalling relations curated in SPIKE. Organism: Homo sapiens.

Upstream: CREBBP activates (+) HNF1A by physical interaction [Soutoglou 2000, PMID 10777539]
Upstream: KAT2B activates (+) HNF1A by physical interaction [Soutoglou 2000, PMID 10777539]
Upstream: CREBBP activates (+) the regulation of HNF1A by KAT2B by physical interaction, acting on HNF1A [Soutoglou 2000, PMID 10777539]
Upstream: HNF4A regulates (effect not stated) HNF1A by transcription regulation [Gragnoli 1997, PMID 9313764]
Downstream: HNF1A activates (+) MIR194-2 by transcription regulation [Hino 2008, PMID 18492795]
Interacts with: RUNX3 (IP) [PMID 18772112]; SNAP91 (IP) [PMID 17353931]; SNRPA1 (Y2H) [PMID 17145710, 17353931]; STAT3 [PMID 11134330]; TBCA (Y2H) [PMID 17145710]; HNF1B [PMID 2044952]; CALM3 (IP) [PMID 17353931]; FABP5 (Y2H) [PMID 17145710]; CALM1 (Y2H) [PMID 17145710]; FOS [PMID 11134330]; PCBD2 (Y2H) [PMID 17145710, 17353931]; PCBD1 (Y2H) [PMID 17145710, 17353931]; BCL6 (Y2H) [PMID 17145710]; RHPN2 (Y2H) [PMID 17145710, 17353931]; DYRK1B [PMID 11980910]